Curated chemical-gene interactions, Comparative Toxicogenomics Database
Organism: Rattus norvegicus

The compound results in decreased activity of protein:
- Atm (PMID 21186350)

Interactions in context:
- the compound inhibits the reaction [Arsenic Trioxide results in increased expression of CDKN1A protein] (PMID 23337567)
- the compound inhibits the reaction [Arsenic Trioxide results in increased phosphorylation of CHEK1 protein] (PMID 23337567)
- the compound inhibits the reaction [Arsenic Trioxide results in increased phosphorylation of CHEK2 protein] (PMID 23337567)
- the compound inhibits the reaction [Arsenic Trioxide results in increased expression of H2AX protein] (PMID 23337567)
- the compound inhibits the reaction [Metformin results in increased phosphorylation of and results in increased activity of PRKAA1 protein] (PMID 21186350)
- the compound inhibits the reaction [Metformin results in increased phosphorylation of and results in increased activity of PRKAA2 protein] (PMID 21186350)
- the compound inhibits the reaction [Arsenic Trioxide results in increased phosphorylation of TP53 protein] (PMID 23337567)

Effects on cell and tissue processes:
- [the compound co-treated with Arsenic Trioxide] results in increased apoptotic process, in Skull, Cells, Cultured (PMID 23337567)
- the compound results in increased positive regulation of apoptotic process, in Heart Ventricles, Myocytes, Cardiac, Cells, Cultured (PMID 24358288)
- the compound results in increased positive regulation of reactive oxygen species biosynthetic process, in Heart Ventricles, Myocytes, Cardiac, Cells, Cultured (PMID 24358288)

Compound: 2-morpholin-4-yl-6-thianthren-1-yl-pyran-4-one (MeSH C495818)
